[Protein-PII] uridylyltransferase (glnD, PA3658); also called PII uridylyl-transferase, UTase, Uridylyl-removing enzyme

Organism: Pseudomonas aeruginosa PAO1
General function: Involved in amino acid binding
Specific function: Modifies, by uridylylation or deuridylylation the PII (glnB) regulatory protein

Reactions
Uridine triphosphate + [Protein-PII] <=> Pyrophosphate + Uridylyl-[protein-PII]
Uridine triphosphate + [protein-PII] => Pyrophosphate + uridylyl-[protein-PII]

Metabolites
Pyrophosphate; Uridine triphosphate

Gene Ontology
Function: amino acid binding; binding; carboxylic acid binding; catalytic activity; nucleotidyltransferase activity; transferase activity; transferase activity, transferring phosphorus-containing groups; uridylyltransferase activity; [protein-PII] uridylyltransferase activity
Process: metabolic process; nitrogen compound metabolic process